A KEGG ortholog group

Diseases
Heterotaxy (H00632)

Functional classification
KEGG Orthology (KO) > Brite Hierarchies > Protein families: signaling and cellular processes > Cilium and associated proteins
KEGG Orthology (KO) > Brite Hierarchies > Protein families: signaling and cellular processes > Ion channels
Cilium and associated proteins > Primary cilia and associated proteins > Other primary cilia associated proteins
Ion channels > Voltage-gated cation channels > Transient receptor potential channel (TRP)

This ortholog is polycystin 1L1.
KEGG ortholog K04987
Symbol: PKD1L1

Genes in model organisms
Homo sapiens (human): PKD1L1
Mus musculus (house mouse): Pkd1l1
Rattus norvegicus (rat): Pkd1l1

Cross-references
GO: 0005262
TC: 1.A.5.1.3

References
Field S et al. Pkd1l1 establishes left-right asymmetry and physically interacts with Pkd2. Development 138:1131-42 (2011) PMID:21307093
